EC 2.3.1.26, sterol O-acyltransferase (SABIO-RK enzyme)
Other names: acyl-CoA:cholesterol O-acyltransferase; cholesterol acyltransferase; sterol-ester synthase; sterol-ester synthetase; sterol-ester synthase; acyl coenzyme A-cholesterol-O-acyltransferase; acyl-CoA:cholesterol acyltransferase; ACAT; acylcoenzyme A:cholesterol O-acyltransferase; cholesterol ester synthase; cholesterol ester synthetase; cholesteryl ester synthetase
Class: Transferases > Acyltransferases > Acyltransferases

Reactions measured:
- Acyl-CoA + Cholesterol <-> Coenzyme A + Cholesterol ester
- Cholesterol + Oleoyl-CoA <-> Coenzyme A + Cholesteryl oleate
- Cholesterol + (11Z)-Octadecenoyl-CoA <-> Coenzyme A + Cholesteryl (11Z)-octadecenoate
- Cholesterol + Stearoyl-CoA <-> Coenzyme A + Cholesteryl stearate
- Cholesterol + Palmitoleoyl-CoA <-> Coenzyme A + Cholesteryl palmitoleate
- Palmitoyl-CoA + Cholesterol <-> Coenzyme A + Cholesteryl palmitate
- Cholesterol + (7Z)-Octadecenoyl-CoA <-> Coenzyme A + Cholesteryl (7Z)-octadecenoate